MNXR197661: reaction in the MetaNetX namespace

Reaction: 2-methylpropanoate (MNXM1137660) + (2Z)-2-hydroxypenta-2,4-dienoate (MNXM1364412) + 2 H(+) (MNXM1) = 7-Methyl-2-hydroxy-6-oxoocta-2,4-dienoate (MNXM1371579) + H2O (WATER)
Mass and charge balanced.
Compounds:
- 2-methylpropanoate (MNXM1137660; chebi:48944), C4H7O2, charge -1, SMILES CC(C)C(=O)[O-]
- (2Z)-2-hydroxypenta-2,4-dienoate (MNXM1364412; chebi:67152), C5H5O3, charge -1, SMILES C=C/C=C(\O)C(=O)[O-]
- H(+) (MNXM1; mnx:PROTON), H, charge 1, SMILES [H+]
- 7-Methyl-2-hydroxy-6-oxoocta-2,4-dienoate (MNXM1371579; chebi:2271), C9H12O4, charge 0, SMILES CC(C)C(=O)/C=C/C=C(\O)C(=O)O
- H2O (WATER; mnx:WATER), H2O, charge 0, SMILES [H]O[H]
EC numbers: 3.7.1

The same reaction in each source database:
- MetaCyc RXN-668: 2-hydroxy-7-methyl-6-oxo-2,4-octadienoate + H2O => (2Z)-2-hydroxypenta-2,4-dienoate + H+ + isobutanoate
